Reaction: (RS)-alpha-Cyano-3-phenoxybenzyl alcohol (MNXM166943) + 3-(2,2-Dichlorovinyl)-2,2-dimethylcyclopropane carboxylate (MNXM730836) = cypermethrin (MNXM724528) + H2O (WATER)
Not balanced or not checked.
Compounds:
- (RS)-alpha-Cyano-3-phenoxybenzyl alcohol (MNXM166943; envipathM:32de3cf4-e3e6-4168-956e-32fa5ddb0ce1/compound/224dae84-e6c0-403a-af7f-66994387da26), C14H11NO2, charge 0, SMILES N#CC(O)C1=CC=CC(OC2=CC=CC=C2)=C1
- 3-(2,2-Dichlorovinyl)-2,2-dimethylcyclopropane carboxylate (MNXM730836; sabiorkM:24672)
- cypermethrin (MNXM724528; chebi:4042), C22H19Cl2NO3, charge 0, SMILES CC1(C)C(C=C(Cl)Cl)C1C(=O)OC(C#N)C1=CC(OC2=CC=CC=C2)=CC=C1
- H2O (WATER; mnx:WATER), H2O, charge 0, SMILES [H]O[H]

The same reaction in each source database:
- SABIO-RK: H2O + Cypermethrin = 3-(2,2-Dichlorovinyl)-2,2-dimethylcyclopropane carboxylate + alpha-Cyano(3-phenoxyphenyl)methanol

Names: carboxylesterase
EC numbers: 3.1.1.1 (carboxylesterase)
Source identifiers: SABIO-RK 9903
MetaNetX MNXR144490
